Regulator: HDLBP
Type: protein
Organism: Homo sapiens
Identifier: Q00341
Protein name: Vigilin

Targets:
- HDLBP up-regulates Chromatine_condensation (phenotype) (indirect). PMID 33941620
- HDLBP up-regulates Chromosome_segregation (phenotype) (indirect). PMID 33941620
- HDLBP up-regulates HDL_assembly (phenotype) (indirect). PMID 9925647
- HDLBP up-regulates the activity of BRCA1 by binding. PMID 33941620
- HDLBP up-regulates the activity of CTCF by binding. PMID 24725430
- HDLBP up-regulates the activity of RAD51 by binding. PMID 33941620
- HDLBP represses the expression of CSF1R by transcriptional regulation. PMID 33941620